Organism: Rhodopseudomonas palustris (strain BisB5)

Sub-pathway: isopentenyl diphosphate from 1-deoxy-D-xylulose 5-phosphate
Step 1 of 6: 1-deoxy-D-xylulose 5-phosphate reductoisomerase, gene dxr (RPD_2851), UniProt Q136B0, EC 1.1.1.267
  1-deoxy-D-xylulose 5-phosphate + NADPH + H(+) => 2-C-methyl-D-erythritol 4-phosphate + NADP(+) [RHEA:13717]
  Cofactors: Mg(2+), Mn(2+)
  Evidence for the pathway: by sequence model
Step 2 of 6: Bifunctional enzyme IspD/IspF, gene ispDF (RPD_2587), UniProt Q137C3, EC 2.7.7.60, 4.6.1.12
  2-C-methyl-D-erythritol 4-phosphate + CTP + H(+) = 4-CDP-2-C-methyl-D-erythritol + diphosphate [RHEA:13429]
  4-CDP-2-C-methyl-D-erythritol 2-phosphate = 2-C-methyl-D-erythritol 2,4-cyclic diphosphate + CMP [RHEA:23864]
  Cofactors: a divalent metal cation
  Evidence for the pathway: by sequence model
Step 3 of 6: 4-diphosphocytidyl-2-C-methyl-D-erythritol kinase, gene ispE (RPD_1213), UniProt Q13BT8, EC 2.7.1.148
  4-CDP-2-C-methyl-D-erythritol + ATP = 4-CDP-2-C-methyl-D-erythritol 2-phosphate + ADP + H(+) [RHEA:18437]
  Evidence for the pathway: by sequence model
Step 4 of 6: Bifunctional enzyme IspD/IspF, gene ispDF (RPD_2587), UniProt Q137C3, EC 2.7.7.60, 4.6.1.12
  2-C-methyl-D-erythritol 4-phosphate + CTP + H(+) = 4-CDP-2-C-methyl-D-erythritol + diphosphate [RHEA:13429]
  4-CDP-2-C-methyl-D-erythritol 2-phosphate = 2-C-methyl-D-erythritol 2,4-cyclic diphosphate + CMP [RHEA:23864]
  Cofactors: a divalent metal cation
  Evidence for the pathway: by sequence model

Pathway: isopentenyl diphosphate biosynthesis via DXP pathway (isoprenoid biosynthesis) in Rhodopseudomonas palustris (strain BisB5).
